Data on one enzyme class from the literature (BRENDA) (part 6 of 6)
Reaction: dolichyl diphosphooligosaccharide + [protein]-L-asparagine = dolichyl diphosphate + a glycoprotein with the oligosaccharide chain attached by N-beta-D-glycosyl linkage to a protein L-asparagine

Enzyme: EC 2.4.99.18: dolichyl-diphosphooligosaccharide-protein glycotransferase.
Names used:
- OST-A; Homo sapiens [Mohanty 2020, Ramirez 2019]
- OST-B; Homo sapiens [Mohanty 2020, Ramirez 2019]
- OST-I; Canis lupus familiaris [Kelleher 2003]
- OST-II; Canis lupus familiaris [Kelleher 2003]
- OST-III; Canis lupus familiaris [Kelleher 2003]
- OST1; Saccharomyces cerevisiae [Lennarz 2007]
- OST2; Saccharomyces cerevisiae [Lennarz 2007]
- OST3; Saccharomyces cerevisiae [Lennarz 2007]
- Ost3p; Saccharomyces cerevisiae [Jamaluddin 2011]
- OST4; Saccharomyces cerevisiae [Lennarz 2007]
- OST5; Saccharomyces cerevisiae [Lennarz 2007]
- Ost6p; Saccharomyces cerevisiae [Jamaluddin 2011]
- OSTC(I) (multiple distinct protein complexes are detected. OSTC(I) is the major complex); Canis lupus familiaris [Shibatani 2005]
- OSTC(II) (multiple distinct protein complexes are detected); Canis lupus familiaris [Shibatani 2005]
- OSTC(III) (multiple distinct protein complexes are detected); Canis lupus familiaris [Shibatani 2005]
- OTase; Homo sapiens, Pseudomonas aeruginosa, Neisseria meningitidis, Trypanosoma brucei, Saccharomyces cerevisiae, Campylobacter jejuni, Methanococcus voltae [Molinari 2008, Faridmoayer 2007, Izquierdo 2009, Spirig 2005, Faridmoayer 2008, Wacker 2006, Jamaluddin 2011, Larkin 2013]
- PglB; Campylobacter jejuni [Feldman 2005, Glover 2005, Chen 2007, Li 2010, Maita 2010, Wacker 2006]
- PglB (single-subunit membrane protein); Campylobacter jejuni [Maita 2010]
- PglB oligosaccharyltransferase; Campylobacter jejuni [Feldman 2005, Wacker 2006]
- PglB1; Helicobacter pullorum [Jervis 2010]
- PglL; Neisseria meningitidis [Faridmoayer 2007, Faridmoayer 2008]
- PilO; Pseudomonas aeruginosa [Faridmoayer 2007]
- STT3; Leishmania major [Hese 2008]
- STT3 protein; Leishmania major, Saccharomyces cerevisiae [Nasab 2008, Spirig 1997]
- STT3-1; Leishmania major [Hese 2008]
- STT3-2; Leishmania major [Hese 2008]
- STT3-3; Leishmania major [Hese 2008]
- STT3-4; Leishmania major [Hese 2008]
- Swp1p; Saccharomyces cerevisiae [Lennarz 2007]
- TbSTT3A; Trypanosoma brucei [Izquierdo 2009]
- TbSTT3B; Trypanosoma brucei [Izquierdo 2009]
- TbSTT3C; Trypanosoma brucei [Izquierdo 2009]
- Wbp1p; Saccharomyces cerevisiae [Lennarz 2007]
- yeast oligosaccharyl transferase; Saccharomyces cerevisiae [Huang 2010]

References:
[Shibatani 2005] Shibatani, T.; David, L.L.; McCormack, A.L.; Frueh, K.; Skach, W.R. Proteomic analysis of mammalian oligosaccharyltransferase reveals multiple subcomplexes that contain Sec61, TRAP, and two potential new subunits (2005), Biochemistry, 44, 5982-5992.
[Kelleher 2003] Kelleher, D.J.; Karaoglu, D.; Mandon, E.C.; Gilmore, R. Oligosaccharyltransferase isoforms that contain different catalytic STT3 subunits have distinct enzymatic properties (2003), Mol. Cell, 12, 101-111.
[Feldman 2005] Feldman, M.F.; Wacker, M.; Hernandez, M.; Hitchen, P.G.; Marolda, C.L.; Kowarik, M.; Morris, H.R.; Dell, A.; Valvano, M.A.; Aebi, M. Engineering N-linked protein glycosylation with diverse O antigen lipopolysaccharide structures in Escherichia coli (2005), Proc. Natl. Acad. Sci. USA, 102, 3016-3021.
[Glover 2005] Glover, K.J.; Weerapana, E.; Numao, S.; Imperiali, B. Chemoenzymatic synthesis of glycopeptides with PglB, a bacterial oligosaccharyl transferase from Campylobacter jejuni (2005), Chem. Biol., 12, 1311-1315.
[Lennarz 2007] Lennarz, W.J. Studies on oligosaccharyl transferase in yeast (2007), Acta Biochim. Pol., 54, 673-677.
[Molinari 2008] Molinari, F.; Foulquier, F.; Tarpey, P.S.; Morelle, W.; Boissel, S.; Teague, J.; Edkins, S.; Futreal, P.A.; Stratton, M.R.; Turner, G.; Matthijs, G.; Gecz, J.; Munnich, A.; Colleaux, L. Oligosaccharyltransferase-subunit mutations in nonsyndromic mental retardation (2008), Am. J. Hum. Genet., 82, 1150-1157.
[Chen 2007] Chen, M.M.; Glover, K.J.; Imperiali, B. From peptide to protein: comparative analysis of the substrate specificity of N-linked glycosylation in C. jejuni (2007), Biochemistry, 46, 5579-5585.
[Faridmoayer 2007] Faridmoayer, A.; Fentabil, M.A.; Mills, D.C.; Klassen, J.S.; Feldman, M.F. Functional characterization of bacterial oligosaccharyltransferases involved in O-linked protein glycosylation (2007), J. Bacteriol., 189, 8088-8098.
[Li 2010] Li, L.; Woodward, R.; Ding, Y.; Liu, X.W.; Yi, W.; Bhatt, V.S.; Chen, M.; Zhang, L.W.; Wang, P.G. Overexpression and topology of bacterial oligosaccharyltransferase PglB (2010), Biochem. Biophys. Res. Commun., 394, 1069-1074.
[Huang 2010] Huang, C.; Mohanty, S.; Banerjee, M. A novel method of production and biophysical characterization of the catalytic domain of yeast oligosaccharyl transferase (2010), Biochemistry, 49, 1115-1126.
[Izquierdo 2009] Izquierdo, L.; Schulz, B.L.; Rodrigues, J.A.; Guether, M.L.; Procter, J.B.; Barton, G.J.; Aebi, M.; Ferguson, M.A. Distinct donor and acceptor specificities of Trypanosoma brucei oligosaccharyltransferases (2009), EMBO J., 28, 2650-2661.
[Spirig 2005] Spirig, U.; Bodmer, D.; Wacker, M.; Burda, P.; Aebi, M. The 3.4-kDa Ost4 protein is required for the assembly of two distinct oligosaccharyltransferase complexes in yeast (2005), Glycobiology, 15, 1396-1406.
[Hese 2008] Hese, K.; Otto, C.; Routier, F.H.; Lehle, L. The yeast oligosaccharyltransferase complex can be replaced by STT3 from Leishmania major (2008), Glycobiology, 19, 160-171.
[Jervis 2010] Jervis, A.J.; Langdon. R.; Hitchen, P.; Lawson, A.J.; Wood, A.; Fothergill, J.L.; Morris, H.R.; Dell, A.; Wren, B.; Linton, D. Characterization of N-linked protein glycosylation in Helicobacter pullorum (2010), J. Bacteriol., 192, 5228-5236.
[Faridmoayer 2008] Faridmoayer, A.; Fentabil, M.A.; Haurat, M.F.; Yi, W.; Woodward, R.; Wang, P.G.; Feldman, M.F. Extreme substrate promiscuity of the Neisseria oligosaccharyl transferase involved in protein O-glycosylation (2008), J. Biol. Chem., 283, 34596-34604.
[Maita 2010] Maita, N.; Nyirenda, J.; Igura, M.; Kamishikiryo, J.; Kohda, D. Comparative structural biology of eubacterial and archaeal oligosaccharyltransferases (2010), J. Biol. Chem., 285, 4941-4950.
[Nasab 2008] Nasab, F.P.; Schulz, B.L.; Gamarro, F.; Parodi, A.J.; Aebi, M. All in one: Leishmania major STT3 proteins substitute for the whole oligosaccharyltransferase complex in Saccharomyces cerevisiae (2008), Mol. Biol. Cell, 19, 3758-3768.
[Spirig 1997] Spirig, U.; Glavas, M.; Bodmer, D.; Reiss, G.; Burda, P.; Lippuner, V.; te Heesen, S.; Aebi, M. The STT3 protein is a component of the yeast oligosaccharyltransferase complex (1997), Mol. Gen. Genet., 256, 628-637.
[Wacker 2006] Wacker, M.; Feldman, M.F.; Callewaert, N.; Kowarik, M.; Clarke, B.R.; Pohl, N.L.; Hernandez, M.; Vines, E.D.; Valvano, M.A.; Whitfield, C.; Aebi, M. Substrate specificity of bacterial oligosaccharyltransferase suggests a common transfer mechanism for the bacterial and eukaryotic systems (2006), Proc. Natl. Acad. Sci. USA, 103, 7088-7093.
[Jamaluddin 2011] Jamaluddin, M.F.; Bailey, U.M.; Tan, N.Y.; Stark, A.P.; Schulz, B.L. Polypeptide binding specificities of Saccharomyces cerevisiae oligosaccharyltransferase accessory proteins Ost3p and Ost6p (2011), Protein Sci., 20, 849-855.
[Larkin 2013] Larkin, A.; Chang, M.M.; Whitworth, G.E.; Imperiali, B. Biochemical evidence for an alternate pathway in N-linked glycoprotein biosynthesis (2013), Nat. Chem. Biol., 9, 367-373.
[Mohanty 2020] Mohanty, S.; Chaudhary, B.P.; Zoetewey, D. Structural insight into the mechanism of N-linked glycosylation by oligosaccharyltransferase (2020), Biomolecules, 10, 624 .
[Ramirez 2019] Ramirez, A.S.; Kowal, J.; Locher, K.P. Cryo-electron microscopy structures of human oligosaccharyltransferase complexes OST-A and OST-B (2019), Science, 366, 1372-1375 .